bmp10l (ZFIN:ZDB-GENE-130530-629)
Organism: Danio rerio
Type: Gene Ontology causal activity model

Annotated activities:
- bmp10l acts causally upstream of or within artery development [genetic interaction: PMID 23863480]